Organism: Mus musculus
Source: PhosphoSitePlus regulatory sites

Modified sites with a known effect (1):
- Y250 phosphorylation: PFLLDEDyEKVLGFV | function: activity, induced | note: involved in the activation of STAT3 | PMID 17368569

Protein: Stap2 (signal transducing adaptor family member 2)
Protein type: Adaptor/scaffold
UniProt: Q8R0L1
